Nrf2 in the network of HF pathogenesis
The emerging role of Nrf2 in heart failure: From cardioprotection to therapeutic approaches. Emiliano Fiori, et al. ESC Heart Fail. 2025 Dec;12(6). PMC12719825, F2

The role of Nrf2 in the network of HF pathogenesis. Nrf2 dysregulation reduces the cellular intrinsic defences against oxidative stress, inducing mitochondrial dysfunction and precipitating pathological responses like ferroptosis. This condition of redox imbalance is further amplified by circulating elements (exosomes vehiculating miRNA and peripheral blood mononuclear cells) that systemically propagate ROS. The breakdown of Nrf2 pathway is associated with a state of chronic inflammation, with the abnormal activation of neurohormonal systems and ultimately with a marked susceptibility to ischaemia/reperfusion injury. As a result, pre‐clinical studies support the cardioprotective role of Nrf2 in several conditions, such as hypertension, diabetes, and cardiotoxicity, where the inhibition of Nrf2 response has been associated with the progression to cardiac dysfunction and ultimately HF. DCM, diabetic cardiomyopathy; IR, ischaemia–reperfusion
